EP300 (E1A binding protein p300)
Signalling relations curated in SPIKE. Organism: Homo sapiens.

Member of: P300-PIAS3-SMAD3 (complex); CREBBP/EP300 (family); MYB-EP300 (complex); JMY-EP300 (complex)
Upstream: MIR132 inhibits (-) EP300 by mrna stability [Alvarez-Saavedra 2011, PMID 21118894]
Upstream: AKT1 activates (+) EP300 by phosphorylation [Sakamoto 2009, PMID 19158375]
Upstream: KAT2B activates (+) EP300 by physical interaction [Ueda 2007, PMID 17496784]
Upstream: ATM activates (+) EP300 by phosphorylation [Jang 2010, PMID 20471956]
Upstream: HIF1AN inhibits (-) the regulation of HIF-1 by EP300 by hydroxylation, acting on EP300 [Kim 2003, PMID 12573436]
Upstream: HIF1AN inhibits (-) the regulation of HIF by EP300 by hydroxylation, acting on EP300 [Kim 2003, PMID 12573436]
Upstream: ING2 activates (+) the regulation of TP53 by EP300 by physical interaction, acting on EP300 [Pedeux 2005, PMID 16024799]
Upstream: ASF1A activates (+) the regulation of H3 by EP300 by physical interaction, acting on EP300 [Das 2009, PMID 19270680]
Upstream: PCNA inhibits (-) EP300 by physical interaction [Cazzalini 2008, PMID 18263614]
Upstream: TP53 activates (+) EP300 by physical interaction [Rubbi 2003, PMID 12574133]
Upstream: SENP3 activates (+) the regulation of HIF-1 by EP300 by dephosphorylation, acting on EP300 [Huang 2009, PMID 19680224]
Upstream: SENP3 activates (+) EP300 by desumoylation [Huang 2009, PMID 19680224]
Downstream: EP300 activates (+) E2F1/DP1*. Notes by CellDesigner

Acetylation of E2F1 (or activators E2Fs) on 3 lysine residues by PCAF increases its DNA-binding activity, stabilizes the protein and stimulates its transactivation potentiel.
PMID: 15126619
Stabilisation of E2F1 by acetylation of Lys-117, Lys-120 and Lys-125 by PCAF and, to a lesser extent, p300 acetyltransferases.
PMID: 15123636
Acetylated lysines on E2F1 are conserved and acetylated on E2F2 and E2F3.
Acetylation by p300/CBP.
PMID: 10753885
CDTYPE:STATE_TRANSITIONGenerated from Curie catalysis re64_c_s220 and reaction (re64) [Frolov 2004, PMID 15126619] [Calzone 2008, PMID 18319725] [Marzio 2000, PMID 10753885]
Downstream: EP300 activates (+) MYB by acetylation [Greig 2008, PMID 18585056]
Downstream: EP300 inhibits (-) HDAC6 by acetylation [Han 2009, PMID 19344692]
Downstream: EP300 activates (+) TP53 by acetylation. Extracted automatically from Kegg XML filespath:hsa04110 [Pedeux 2005, PMID 16024799] [Bernardi 2008, PMID 18931695] [Gaub 2010, PMID 20094059]
Downstream: EP300 activates (+) H3 by acetylation, acting on H3C7. Promote the histone h3k9 and h3k18 acetylation, relaxation, and activations of the nearby promoter (in this case of Ferritin). [Sakamoto 2009, PMID 19158375] [Vempati 2010, PMID 20587414] [Das 2009, PMID 19270680]
Downstream: EP300 inhibits (-) CTNNB1 by physical interaction [Li 2007, PMID 17410209]
Downstream: EP300 activates (+) H2B by acetylation, acting on H2BC11 [Berndsen 2008, PMID 19056256]
Downstream: EP300 activates (+) H2A by acetylation, acting on H2AZ1 [Berndsen 2008, PMID 19056256]
Downstream: EP300 inhibits (-) RECQL4 by acetylation. the acetylation of RECQL4 by p300 in vivo leads to a significant shift of a proportion of RECQL4 protein from the nucleus to the cytoplasm. [Dietschy 2009, PMID 19299466]
Downstream: EP300 inhibits (-) BCL6 by acetylation [Phan 2007, PMID 17828269]
Downstream: EP300 activates (+) WRN by acetylation [Li 2010, PMID 20428248]
Downstream: EP300 activates (+) DDX17 by acetylation [Mooney 2010, PMID 20663877]
Downstream: EP300 activates (+) NBN [Jang 2010, PMID 20471956]
Downstream: EP300 inhibits (-) TP53 by ubiquitination [Shi 2009, PMID 19805293]
Downstream: EP300 activates (+) DDX5 by acetylation [Mooney 2010, PMID 20663877]
Downstream: EP300 activates (+) H2AX by acetylation [Jiang 2010, PMID 20488183]
Downstream: EP300 activates (+) H4 by acetylation, acting on H4C15 [Boumah 2009, PMID 19423655]
Downstream: EP300 activates (+) PARP1 by acetylation [Hassa 2005, PMID 16204234]
Downstream: EP300 activates (+) CTNNB1 by acetylation [Levy 2004, PMID 15060161]
Downstream: EP300 activates (+) TDG by acetylation [Tini 2002, PMID 11864601]
Downstream: EP300 activates (+) SMAD2 by transcription regulation [Wrana 1994, PMID 8047140] [Chen 2003, PMID 12958365] [Lawler 1997, PMID 9169454] [Chen 1995, PMID 7878020] [Carl 2005, PMID 16027720] [Kim 2009, PMID 19171760] [Lin 2007, PMID 17469772] [Simonsson 2006, PMID 17074756]
Downstream: EP300 inhibits (-) FEN1 by acetylation [Hasan 2001, PMID 11430825]
Downstream: EP300 inhibits (-) HMGN1 by mrna stability [Bergel 2000, PMID 10753971]
Downstream: EP300 activates (+) HIF-1 by physical interaction, acting on HIF1A [Kim 2003, PMID 12573436]
Downstream: EP300 activates (+) HIF by physical interaction, acting on ARNT [Kim 2003, PMID 12573436]
Downstream: EP300 activates (+) APEX1 by acetylation. that the acetylation did not affect its AP endonuclease (APE) activity. Rather, it is the gene repressor function of APE1 that was enhanced by the acetylation [EMBO J 22:6299,6309]. As a co-repressor, APE1 suppresses the parathyroid hormone (PTH) gene expression through the consensus DNA element nCaRE [Busso 2010, PMID 20711647]
Downstream: EP300 activates (+) SMAD3 by acetylation [Simonsson 2006, PMID 17074756]
Downstream: EP300 activates (+) H3C14 by acetylation [Shankaranarayanan 2001, PMID 11509556]
Downstream: EP300 activates (+) STAT6 by acetylation [Shankaranarayanan 2001, PMID 11509556]
Downstream: EP300 activates (+) ZBTB16 by acetylation [Guidez 2005, PMID 15964811]
Downstream: EP300 activates (+) TP63 [MacPartlin 2005, PMID 15965232]
Downstream: EP300 activates (+) STAT3 by acetylation [Demoulin 1996, PMID 8756628] [Qiu 1998, PMID 9590694] [Clevenger 2004, PMID 15509516] [Matsuda 1995, PMID 7530500] [Ray 2005, PMID 16285960] [Johnston 1995, PMID 7499365]
Downstream: EP300 activates (+) STAT5A by transcription regulation [Clevenger 2004, PMID 15509516]
Interacts with: NAP1L1 (Y2H) [PMID 17145710]; TBP (IP) [PMID 16713569]; MYC (Y2H) [PMID 17145710]; TCF4 [PMID 17410209]; TDG (IP) [PMID 11864601]; TFAP2A (Y2H) [PMID 17145710]; FOXO3 [PMID 11896584]; FEN1 [PMID 11430825]; STAT3 (IP) [PMID 11322950, 16713569]; HIPK2 (IP) [PMID 16917507]; PCNA (IP) [PMID 11268218, 16713569]; PAK2 (Y2H) [PMID 20936779]; NFYB [PMID 10075648]; NPAS2 [PMID 14645221]; NOTCH1 [PMID 11604511]; DDB2 (IP) [PMID 11425514]; MITF [PMID 9660747]; TWIST1 [PMID 10025406]; MAP3K5 (Y2H) [PMID 20936779]; TP53 (IP) [PMID 11907332, 16713569]; TP73 [PMID 11804596]; AR (IP) [PMID 16713569]; ING2 (IP) [PMID 16782091]; TADA3 (IP) [PMID 16713569]; ESR1 (IP) [PMID 16713569]
Interacts with: EPAS1 (Y2H) [PMID 8917528, 17145710]; SNIP1 [PMID 10887155]; MDM2 (IP) [PMID 16713569]; NF-Y [PMID 10075648]; SMAD2 [PMID 10199400]; SMAD7 [PMID 10887155]; SMAD3 [PMID 9843571]; ABL1 [PMID 16648821]; BRCA1 (IP) [PMID 16713569]; ING1 (IP) [PMID 12015309, 16713569]; RAD23A (IP) [PMID 16713569]; PTMA (IP) [PMID 16713569]; RORA (IP) [PMID 16713569]; TP63 [PMID 15965232]; NCOA1 (IP) [PMID 15688032, 16713569]; RARA [PMID 8779723]; RARB [PMID 8779723]; RARG [PMID 8779723]; RELA (IP) [PMID 11533489, 16713569]; COPS6 (IP) [PMID 16169070]; ZBTB17 (Y2H) [PMID 17145710]; HNF4A (IP) [PMID 16713569]; NR4A1 (IP) [PMID 16713569]; RUNX1 (IP) [PMID 16917507]; STRAP (IP) [PMID 18451878]
Interacts with: CDK2 (IP) [PMID 10330164]; SNORD12C [PMID 10702269]; PPARG (Y2H) [PMID 10075656, 17145710]; CARM1 [PMID 15616592]; CLOCK [PMID 14645221]; GTF2B [PMID 10330164]; RBM14 (IP) [PMID 16713569]; HIF1A (Y2H) [PMID 11823643, 17145710, 17382325]; HIC1 [PMID 17283066]; DTX1 [PMID 11564735]; CREB1 (IP) [PMID 17476304]; CITED2 (Y2H) [PMID 17145710]; UBE2I (IP) [PMID 16713569]; BMAL1 [PMID 14645221]; GRB2 (Y2H) [PMID 20936779]